Koduru2022 - Lactococcus lactis subsp. cremoris MG1363 (BioModels MODEL2210190011): Transport reactions
Organism: Lactococcus lactis
152 reactions and 107 genes.

reaction | equation | compartment | EC | gene rule | PMID
2 hydroxy 3 methylbutanoate transport | 2 hydroxy 3 methyl butanoate [cytosol] + H [cytosol] → 2 hydroxy 3 methyl butanoate [unknownCompartment2] + H [unknownCompartment2] | several | - | - | -
2 hydroxy 3 methylpentanoate transport | 2 hydroxy 3 methyl pentanoate [cytosol] + H [cytosol] → 2 hydroxy 3 methyl pentanoate [unknownCompartment2] + H [unknownCompartment2] | several | - | - | -
L 2 hydroxycaproate transport | L 2 hydroxyisocaproate [cytosol] + H [cytosol] → L 2 hydroxyisocaproate [unknownCompartment2] + H [unknownCompartment2] | several | - | - | -
2 methylbutanal transport | 2_Methylbutanal [cytosol] ⇌ 2_Methylbutanal [unknownCompartment2] | several | - | - | -
2 methylbutanoic acid transport H symport | 2 methyl butanoic acid [cytosol] + H [cytosol] ⇌ 2 methyl butanoic acid [unknownCompartment2] + H [unknownCompartment2] | several | - | - | -
2 methylpropanoic acid transport H symport | 2 methylpropanoic acid [cytosol] + H [cytosol] ⇌ 2 methylpropanoic acid [unknownCompartment2] + H [unknownCompartment2] | several | - | - | -
3 methylbutanal transport | 3_methylbutanal [cytosol] ⇌ 3_methylbutanal [unknownCompartment2] | several | - | - | -
3 methylbutanoic acid transport H symport | 3 methylbutanoic acid [cytosol] + H [cytosol] ⇌ 3 methylbutanoic acid [unknownCompartment2] + H [unknownCompartment2] | several | - | - | -
acetaldehyde reversible transport | Acetaldehyde [unknownCompartment2] ⇌ Acetaldehyde [cytosol] | several | - | - | -
N acetylgalactosamine PTS | N Acetyl D galactosamine [unknownCompartment2] + Phosphoenolpyruvate [cytosol] → N acetylgalactosamine 6 phosphate [cytosol] + Pyruvate [cytosol] | several | 2.7.1.69 | COBRAProtein14 and COBRAProtein15 | -
pyruvate reversible transport via proton symport | H [unknownCompartment2] + Pyruvate [unknownCompartment2] ⇌ H [cytosol] + Pyruvate [cytosol] | several | - | - | -
arbutin transport via PEP Pyr PTS | Arbutin [unknownCompartment2] + Phosphoenolpyruvate [cytosol] ⇌ Arbutin 6-phosphate [cytosol] + Pyruvate [cytosol] | several | 2.7.1.69 | COBRAProtein15 | -
D glucosamine transport via PEP Pyr PTS | D-Glucosamine [unknownCompartment2] + Phosphoenolpyruvate [cytosol] ⇌ D Glucosamine 6 phosphate [cytosol] + Pyruvate [cytosol] | several | 2.7.1.69 | COBRAProtein15 | -
N Acetyl D glucosamine transport via PEPPyr PTS | N Acetyl D glucosamine [unknownCompartment2] + Phosphoenolpyruvate [cytosol] → N Acetyl D glucosamine 6 phosphate [cytosol] + Pyruvate [cytosol] | several | 2.7.1.69 | (COBRAProtein14 and COBRAProtein15) or (COBRAProtein14 and COBRAProtein15) | -
N acetyl D mannosamine transport via PTS | N Acetyl D mannosamine [unknownCompartment2] + Phosphoenolpyruvate [cytosol] → N Acetyl D mannosamine 6 phosphate [cytosol] + Pyruvate [cytosol] | several | - | - | -
R acetoin diffusion | (R)-Acetoin [unknownCompartment2] ⇌ (R)-Acetoin [cytosol] | several | - | - | -
acetate transport inout via proton symport | Acetate [unknownCompartment2] + H [unknownCompartment2] ⇌ Acetate [cytosol] + H [cytosol] | several | - | - | -
adenine transport via proton symport reversible | Adenine [unknownCompartment2] + H [unknownCompartment2] ⇌ Adenine [cytosol] + H [cytosol] | several | - | - | -
2 Aminoethyl phosphonate AEP transport via ABC system | 2 Aminoethyl phosphonate [unknownCompartment2] + ATP [cytosol] + H2O [cytosol] → 2 Aminoethyl phosphonate [cytosol] + ADP [cytosol] + H [cytosol] + Phosphate [cytosol] | several | - | (COBRAProtein50 and COBRAProtein49 and COBRAProtein52) or (COBRAProtein50 and COBRAProtein49 and COBRAProtein51) | -
2 oxoglutarate transport inout via proton symport | 2_Oxoglutarate [unknownCompartment2] + H [unknownCompartment2] ⇌ 2_Oxoglutarate [cytosol] + H [cytosol] | several | - | - | -
D alanine transport inout via proton symport | D-Alanine [unknownCompartment2] + H [unknownCompartment2] ⇌ D-Alanine [cytosol] + H [cytosol] | several | - | COBRAProtein69 or COBRAProtein70 | -
L alanine transport inout via proton symport | L_Alanine [unknownCompartment2] + H [unknownCompartment2] ⇌ L_Alanine [cytosol] + H [cytosol] | several | - | COBRAProtein69 or COBRAProtein70 | -
Arginineornithine antiporter | L_Arginine [unknownCompartment2] + L_Ornithine [cytosol] ⇌ L_Arginine [cytosol] + L_Ornithine [unknownCompartment2] | several | - | COBRAProtein82 | -
L arginine transport via ABC system | L_Arginine [unknownCompartment2] + ATP [cytosol] + H2O [cytosol] → ADP [cytosol] + L_Arginine [cytosol] + H [cytosol] + Phosphate [cytosol] | several | 3.6.3.21 | COBRAProtein88 and COBRAProtein87 and COBRAProtein86 | -
L arginine transport in via proton symport | L_Arginine [unknownCompartment2] + H [unknownCompartment2] → L_Arginine [cytosol] + H [cytosol] | several | - | - | -
L asparagine transport in via proton symport | L_Asparagine [unknownCompartment2] + H [unknownCompartment2] → L_Asparagine [cytosol] + H [cytosol] | several | - | - | -
L aspartate transport in via proton symport | L_Aspartate [unknownCompartment2] + H [unknownCompartment2] → L_Aspartate [cytosol] + H [cytosol] | several | - | - | -
R R butanediol transport inout via diffusion reversible | (R,R)-2,3-Butanediol [cytosol] ⇌ (R,R)-2,3-Butanediol [unknownCompartment2] | several | - | - | -
benzaldehyde transport | Benzaldehyde [cytosol] ⇌ Benzaldehyde [unknownCompartment2] | several | - | - | -
cellobiose transport via PEPPyr PTS | cellobiose [unknownCompartment2] + Phosphoenolpyruvate [cytosol] → 6 Phospho beta D glucosyl 1 4 D glucose [cytosol] + Pyruvate [cytosol] | several | 2.7.1.69 | (COBRAProtein125 and COBRAProtein126 and COBRAProtein127 and COBRAProtein14 and COBRAProtein15 and COBRAProtein124) or (COBRAProtein14 and COBRAProtein15) | -
methanethiol diffusion | Methanethiol [cytosol] ⇌ Methanethiol [unknownCompartment2] | several | - | - | -
choline transport via ABC system | ATP [cytosol] + Choline [unknownCompartment2] + H2O [cytosol] → ADP [cytosol] + Choline [cytosol] + H [cytosol] + Phosphate [cytosol] | several | - | COBRAProtein131 and COBRAProtein132 | -
CO2 transport out via diffusion | CO2 [unknownCompartment2] ⇌ CO2 [cytosol] | several | - | - | -
L cysteine transport in via proton symport | L_Cysteine [unknownCompartment2] + H [unknownCompartment2] → L_Cysteine [cytosol] + H [cytosol] | several | 2.5.1.54 | - | -
Dihydroxyacetone transport via facilitated diffusion | Dihydroxyacetone [unknownCompartment2] ⇌ Dihydroxyacetone [cytosol] | several | - | - | -
diacetyl diffusion | Diacetyl [cytosol] ⇌ Diacetyl [unknownCompartment2] | several | - | - | -
deoxyribose transport in via proton symporter | Deoxyribose [unknownCompartment2] + H [unknownCompartment2] → Deoxyribose [cytosol] + H [cytosol] | several | - | - | -
ethanol transport inout via diffusion | Ethanol [unknownCompartment2] ⇌ Ethanol [cytosol] | several | - | - | -
ferrichrome transport via ABC system | ATP [cytosol] + Fe3 [unknownCompartment2] + H2O [cytosol] → ADP [cytosol] + Fe3 [cytosol] + H [cytosol] + Phosphate [cytosol] | several | - | COBRAProtein213 and COBRAProtein214 and COBRAProtein215 and COBRAProtein216 | -
iron II transport via ABC system | ATP [cytosol] + Fe2 [unknownCompartment2] + H2O [cytosol] → ADP [cytosol] + Fe2 [cytosol] + H [cytosol] + Phosphate [cytosol] | several | - | COBRAProtein217 or COBRAProtein218 | -
folate transport via proton simport | Folate [unknownCompartment2] + H [unknownCompartment2] ⇌ Folate [cytosol] + H [cytosol] | several | - | COBRAProtein223 | -
formate export via passive diffusion | Formate [cytosol] → Formate [unknownCompartment2] | several | - | COBRAProtein223 | -
D fructose transport via PEPPyr PTS | D_Fructose [unknownCompartment2] + Phosphoenolpyruvate [cytosol] → D Fructose 1 phosphate [cytosol] + Pyruvate [cytosol] | several | 2.7.1.69 | (COBRAProtein229 and COBRAProtein14 and COBRAProtein15) or ((COBRAProtein227 or COBRAProtein228 or COBRAProtein226) and COBRAProtein14 and COBRAProtein15) | -
Galactitol transport via PEPPyr PTS | Galactitol [unknownCompartment2] + Phosphoenolpyruvate [cytosol] → Galactitol 1 phosphate [cytosol] + Pyruvate [cytosol] | several | 2.7.1.69 | COBRAProtein14 and COBRAProtein15 | -
D galactose transport in via proton symport | D_Galactose [unknownCompartment2] + H [unknownCompartment2] → D_Galactose [cytosol] + H [cytosol] | several | - | COBRAProtein245 | -
Glycoaldehydye reversible transport | Glycolaldehyde [unknownCompartment2] ⇌ Glycolaldehyde [cytosol] | several | - | - | -
D gluconate transport via proton symport reversible | D_Gluconate [unknownCompartment2] + H [unknownCompartment2] ⇌ D-Gluconate [cytosol] + H [cytosol] | several | - | COBRAProtein255 | -
D glucose transport via PEPPyr PTS | D-Glucose [unknownCompartment2] + Phosphoenolpyruvate [cytosol] → D Glucose 6 phosphate [cytosol] + Pyruvate [cytosol] | several | 2.7.1.69 | (COBRAProtein227 or COBRAProtein228 or COBRAProtein226) and COBRAProtein14 and COBRAProtein15 | -
L glutamine transport via ABC system | ATP [cytosol] + L_Glutamine [unknownCompartment2] + H2O [cytosol] → ADP [cytosol] + L_Glutamine [cytosol] + H [cytosol] + Phosphate [cytosol] | several | 3.6.3.21 | COBRAProtein264 and COBRAProtein265 | -
L glutamate transport via ABC system | ATP [cytosol] + L_Glutamate [unknownCompartment2] + H2O [cytosol] → ADP [cytosol] + L_Glutamate [cytosol] + H [cytosol] + Phosphate [cytosol] | several | 3.6.3.21 | COBRAProtein88 and COBRAProtein87 | -
4 aminobutyrateglutamate antiport | 4_Aminobutanoate [cytosol] + L_Glutamate [unknownCompartment2] ⇌ 4_Aminobutanoate [unknownCompartment2] + L_Glutamate [cytosol] | several | - | COBRAProtein267 | -
4-aminobutyrate transport in/out via proton symport | 4_Aminobutanoate [unknownCompartment2] + H [unknownCompartment2] ⇌ 4_Aminobutanoate [cytosol] + H [cytosol] | several | - | COBRAProtein646 | -
glycine betaine transport via ABC system | ATP [cytosol] + Glycine_betaine [unknownCompartment2] + H2O [cytosol] → ADP [cytosol] + Glycine_betaine [cytosol] + H [cytosol] + Phosphate [cytosol] | several | - | (COBRAProtein131 and COBRAProtein132) or (COBRAProtein274 and COBRAProtein275) | -
Glycerol 3 phosphate phosphate antiporter | sn Glycerol 3 phosphate [unknownCompartment2] + Phosphate [cytosol] → sn Glycerol 3 phosphate [cytosol] + Phosphate [unknownCompartment2] | several | - | COBRAProtein276 | -
glycerol transport via uniport facilitated diffusion | Glycerol [unknownCompartment2] → Glycerol [cytosol] | several | - | COBRAProtein278 or COBRAProtein277 or COBRAProtein279 | -
glycine transport inout via proton symport | Glycine [unknownCompartment2] + H [unknownCompartment2] ⇌ Glycine [cytosol] + H [cytosol] | several | - | COBRAProtein69 or COBRAProtein70 | -
guanine transport in via proton symport | Guanine [unknownCompartment2] + H [unknownCompartment2] → Guanine [cytosol] + H [cytosol] | several | - | COBRAProtein295 | -
H2O transport via diffusion | H2O [unknownCompartment2] ⇌ H2O [cytosol] | several | - | - | -
h2s transport via diffusion | Hydrogen_sulfide [cytosol] ⇌ Hydrogen_sulfide [unknownCompartment2] | several | - | - | -
L histidine transport in via proton symport | H [unknownCompartment2] + L_Histidine [unknownCompartment2] → H [cytosol] + L_Histidine [cytosol] | several | - | - | -
hypoxanthine transport in via proton symport | H [unknownCompartment2] + Hypoxanthine [unknownCompartment2] → H [cytosol] + Hypoxanthine [cytosol] | several | - | COBRAProtein295 | -
L isoeucine transport inout via proton symport | H [unknownCompartment2] + L_Isoleucine [unknownCompartment2] ⇌ H [cytosol] + L_Isoleucine [cytosol] | several | - | COBRAProtein326 or COBRAProtein327 | -
inosine transport in via proton symport reversible | H [unknownCompartment2] + Inosine [unknownCompartment2] ⇌ H [cytosol] + Inosine [cytosol] | several | - | - | -
lactose transport inout via proton symport | H [unknownCompartment2] + Lactose [unknownCompartment2] ⇌ H [cytosol] + Lactose [cytosol] | several | - | - | -
L leucine transport inout via proton symport | H [unknownCompartment2] + L_Leucine [unknownCompartment2] ⇌ H [cytosol] + L_Leucine [cytosol] | several | - | COBRAProtein326 or COBRAProtein327 | -
L lysine transport inout via proton symport | H [unknownCompartment2] + L_Lysine [unknownCompartment2] ⇌ H [cytosol] + L_Lysine [cytosol] | several | - | COBRAProtein342 or COBRAProtein341 | -
L lactate reversible transport via proton symport | H [unknownCompartment2] + L_Lactate [unknownCompartment2] ⇌ H [cytosol] + L_Lactate [cytosol] | several | - | - | -
maltose transport via ABC system | ATP [cytosol] + H2O [cytosol] + Maltose [unknownCompartment2] → ADP [cytosol] + H [cytosol] + Maltose [cytosol] + Phosphate [cytosol] | several | 3.6.3.19 | COBRAProtein350 and COBRAProtein351 and COBRAProtein352 | -
L malate transport in via proton symport | H [unknownCompartment2] + L_Malate [unknownCompartment2] → H [cytosol] + L_Malate [cytosol] | several | - | - | -
D mannose transport via PEPPyr PTS | D_Mannose [unknownCompartment2] + Phosphoenolpyruvate [cytosol] → D Mannose 6 phosphate [cytosol] + Pyruvate [cytosol] | several | 2.7.1.69 | (COBRAProtein227 or COBRAProtein228 or COBRAProtein226) and COBRAProtein14 and COBRAProtein15 | -
D methionine transport via ABC system | ATP [cytosol] + H2O [cytosol] + D_Methionine [unknownCompartment2] → ADP [cytosol] + H [cytosol] + D-Methionine [cytosol] + Phosphate [cytosol] | several | - | (COBRAProtein363 and COBRAProtein362 and COBRAProtein360) or (COBRAProtein363 and COBRAProtein362 and COBRAProtein358) or (COBRAProtein363 and COBRAProtein362 and COBRAProtein359) or (COBRAProtein363 and COBRAProtein362 and COBRAProtein361) | -
L methionine transport via ABC system | ATP [cytosol] + H2O [cytosol] + L_Methionine [unknownCompartment2] → ADP [cytosol] + H [cytosol] + L_Methionine [cytosol] + Phosphate [cytosol] | several | - | (COBRAProtein363 and COBRAProtein362 and COBRAProtein360) or (COBRAProtein363 and COBRAProtein362 and COBRAProtein359) or (COBRAProtein363 and COBRAProtein362 and COBRAProtein358) or (COBRAProtein363 and COBRAProtein362 and COBRAProtein361) | -
L methionine transport in via proton symport | H [unknownCompartment2] + L_Methionine [unknownCompartment2] → H [cytosol] + L_Methionine [cytosol] | several | - | - | -
mannitol transport via PEPPyr PTS | D_Mannitol [unknownCompartment2] + Phosphoenolpyruvate [cytosol] → D Mannitol 1 phosphate [cytosol] + Pyruvate [cytosol] | several | 2.7.1.69 | COBRAProtein371 and COBRAProtein372 and COBRAProtein14 and COBRAProtein15 | -
Nicotinic acid uptake | Nicotinate [unknownCompartment2] → Nicotinate [cytosol] | several | - | - | -
ammonia transport via diffusion | Ammonium [unknownCompartment2] ⇌ Ammonium [cytosol] | several | - | COBRAProtein383 | -
O2 transport in via diffusion | O2 [unknownCompartment2] ⇌ O2 [cytosol] | several | - | - | -
Orotic acid transport inout via proton symporter | H [unknownCompartment2] + Orotate [unknownCompartment2] ⇌ H [cytosol] + Orotate [cytosol] | several | - | - | -
para aminobenzoic acid transport | 4_Aminobenzoate [unknownCompartment2] ⇌ 4_Aminobenzoate [cytosol] | several | - | - | -
phenylacetaldehyde transport | Phenylacetaldehyde [cytosol] ⇌ Phenylacetaldehyde [unknownCompartment2] | several | - | - | -
phenylethylalcohol transport | Phenylethyl_alcohol [cytosol] ⇌ Phenylethyl_alcohol [unknownCompartment2] | several | - | - | -
L phenylalanine transport inout via proton symport | H [unknownCompartment2] + L_Phenylalanine [unknownCompartment2] ⇌ H [cytosol] + L_Phenylalanine [cytosol] | several | - | - | -
phosphate transport via ABC system | ATP [cytosol] + H2O [cytosol] + Phosphate [unknownCompartment2] → ADP [cytosol] + H [cytosol] + 2 Phosphate [cytosol] | several | 3.6.3.27 | COBRAProtein443 and COBRAProtein444 and COBRAProtein445 and COBRAProtein446 and COBRAProtein447 and COBRAProtein448 | -
Pantothenate reversible transport via proton symport | H [unknownCompartment2] + (R)-Pantothenate [unknownCompartment2] ⇌ H [cytosol] + (R)-Pantothenate [cytosol] | several | - | COBRAProtein451 | -
diphosphate transport in via ABC system | ATP [cytosol] + H2O [cytosol] + Diphosphate [unknownCompartment2] → ADP [cytosol] + H [cytosol] + Phosphate [cytosol] + Diphosphate [cytosol] | several | - | COBRAProtein443 and COBRAProtein444 and COBRAProtein445 and COBRAProtein446 and COBRAProtein447 and COBRAProtein448 | -
putrescine transport via ABC system | ATP [cytosol] + H2O [cytosol] + Putrescine [unknownCompartment2] → ADP [cytosol] + H [cytosol] + Phosphate [cytosol] + Putrescine [cytosol] | several | 3.6.3.31 | COBRAProtein485 and COBRAProtein484 and COBRAProtein483 and COBRAProtein482 | -
riboflavin transport in via proton symport | H [unknownCompartment2] + Riboflavin [unknownCompartment2] → H [cytosol] + Riboflavin [cytosol] | several | - | COBRAProtein492 | -
D ribose transport via ABC system | ATP [cytosol] + H2O [cytosol] + D_Ribose [unknownCompartment2] → ADP [cytosol] + H [cytosol] + Phosphate [cytosol] + D-Ribose [cytosol] | several | 3.6.3.17 | COBRAProtein493 and COBRAProtein494 and COBRAProtein495 | -
ribose transport in via proton symporter | H [unknownCompartment2] + D_Ribose [unknownCompartment2] → H [cytosol] + D-Ribose [cytosol] | several | - | - | -
D sorbitol transport via PEPPyr PTS | Phosphoenolpyruvate [cytosol] + D-Sorbitol [unknownCompartment2] → Pyruvate [cytosol] + D Sorbitol 6 phosphate [cytosol] | several | 2.7.1.69 | COBRAProtein14 and COBRAProtein15 | -
D serine transport inout via proton symport | H [unknownCompartment2] + D-Serine [unknownCompartment2] ⇌ H [cytosol] + D-Serine [cytosol] | several | - | COBRAProtein69 or COBRAProtein70 | -
L serine transport inout via proton symport | H [unknownCompartment2] + L_Serine [unknownCompartment2] ⇌ H [cytosol] + L_Serine [cytosol] | several | - | - | -
sulfate transport in via proton symport | H [unknownCompartment2] + Sulfate [unknownCompartment2] → H [cytosol] + Sulfate [cytosol] | several | - | COBRAProtein513 | -
spermidine transport via ABC system | ATP [cytosol] + H2O [cytosol] + Spermidine [unknownCompartment2] → ADP [cytosol] + H [cytosol] + Phosphate [cytosol] + Spermidine [cytosol] | several | 3.6.3.31 | COBRAProtein485 and COBRAProtein484 and COBRAProtein483 and COBRAProtein482 | -
succinate transporter inout via proton symport | H [unknownCompartment2] + Succinate [unknownCompartment2] ⇌ H [cytosol] + Succinate [cytosol] | several | - | - | -
sucrose transport via PEPPyr PTS | Phosphoenolpyruvate [cytosol] + Sucrose [unknownCompartment2] → Pyruvate [cytosol] + Sucrose 6 phosphate [cytosol] | several | 2.7.1.69 | (COBRAProtein14 and COBRAProtein15) or (COBRAProtein519 and COBRAProtein14 and COBRAProtein15) | -
thymidine transport in via proton symport | H [unknownCompartment2] + Thymidine [unknownCompartment2] → H [cytosol] + Thymidine [cytosol] | several | - | - | -
thiamine transport via ABC system | ATP [cytosol] + H2O [cytosol] + Thiamin [unknownCompartment2] → ADP [cytosol] + H [cytosol] + Phosphate [cytosol] + Thiamin [cytosol] | several | - | COBRAProtein523 | -
L threonine transport inout via proton symporter | H [unknownCompartment2] + L_Threonine [unknownCompartment2] ⇌ H [cytosol] + L_Threonine [cytosol] | several | - | - | -
trehalose transport via PEPPyr PTS | Phosphoenolpyruvate [cytosol] + Trehalose [unknownCompartment2] → Pyruvate [cytosol] + alpha alpha Trehalose 6 phosphate [cytosol] | several | 2.7.1.69 | COBRAProtein535 and COBRAProtein14 and COBRAProtein15 | -
L tryptophan transport inout via proton symport | H [unknownCompartment2] + L_Tryptophan [unknownCompartment2] ⇌ H [cytosol] + L_Tryptophan [cytosol] | several | - | - | -
L tyrosine transport inout via proton symport | H [unknownCompartment2] + L_Tyrosine [unknownCompartment2] ⇌ H [cytosol] + L_Tyrosine [cytosol] | several | - | - | -
uracil transport in via proton symport | H [unknownCompartment2] + Uracil [unknownCompartment2] → H [cytosol] + Uracil [cytosol] | several | - | COBRAProtein563 | -
L valine transport inout via proton symport | H [unknownCompartment2] + L_Valine [unknownCompartment2] ⇌ H [cytosol] + L_Valine [cytosol] | several | - | COBRAProtein326 or COBRAProtein327 | -
xanthine transport in via proton symport | H [unknownCompartment2] + Xanthine [unknownCompartment2] → H [cytosol] + Xanthine [cytosol] | several | - | COBRAProtein566 | -
zinc transport in via ABC system | ATP [cytosol] + H2O [cytosol] + Zinc [unknownCompartment2] → ADP [cytosol] + H [cytosol] + Phosphate [cytosol] + Zinc [cytosol] | several | - | COBRAProtein568 and COBRAProtein569 and COBRAProtein570 | -
Galactose proton symporter | D_Galactose [unknownCompartment2] + H [unknownCompartment2] → D_Galactose [cytosol] + H [cytosol] | several | - | - | -
melibiose transport in via symport | H [unknownCompartment2] + Melibiose [unknownCompartment2] → H [cytosol] + Melibiose [cytosol] | several | - | COBRAProtein245 | -
Galactosylinositol transport | 1 alpha D Galactosyl myo inositol [unknownCompartment2] + H [unknownCompartment2] → 1 alpha D Galactosyl myo inositol [cytosol] + H [cytosol] | several | - | COBRAProtein245 | -
vitamin C permease | L-Ascorbate [unknownCompartment2] + H [unknownCompartment2] → L-Ascorbate [cytosol] + H [cytosol] | several | - | COBRAProtein295 | -
Biotin transporter | Biotin [unknownCompartment2] + H [unknownCompartment2] → Biotin [cytosol] + H [cytosol] | several | - | COBRAProtein613 or COBRAProtein612 | -
Cobalt transport via ABC system | CO2 [unknownCompartment2] + ATP [cytosol] + H2O [cytosol] → CO2 [cytosol] + ADP [cytosol] + H [cytosol] + Phosphate [cytosol] | several | - | (COBRAProtein618 and COBRAProtein619 and COBRAProtein617 and COBRAProtein616 and COBRAProtein615) or (COBRAProtein623 and COBRAProtein621 and COBRAProtein622) or COBRAProtein620 | -
Co cation transporter | CO2 [unknownCompartment2] → CO2 [cytosol] | several | - | COBRAProtein624 or COBRAProtein625 | -
Exopolysaccharide export | dextran [cytosol] → dextran [unknownCompartment2] | several | - | COBRAProtein629 or COBRAProtein628 | -
Epimelibiose transport | Epimelibiose [unknownCompartment2] + H [unknownCompartment2] → Epimelibiose [cytosol] + H [cytosol] | several | - | COBRAProtein245 | -
D-fructose transport via PEP:Pyr PTS (f6p generating) | D_Fructose [unknownCompartment2] + Phosphoenolpyruvate [cytosol] → D Fructose 6 phosphate [cytosol] + Pyruvate [cytosol] | several | 2.7.1.69 | COBRAProtein228 and COBRAProtein15 | -
Galactosylglycerol transport | Galactosylglycerol [unknownCompartment2] + H [unknownCompartment2] → Galactosylglycerol [cytosol] + H [cytosol] | several | - | COBRAProtein245 | -
D-glucose permease | D-Glucose [unknownCompartment2] + H [unknownCompartment2] → D-Glucose [cytosol] + H [cytosol] | several | - | COBRAProtein632 | -
glycerol uptake facilitator related permease | Glycerol [unknownCompartment2] + H [unknownCompartment2] → Glycerol [cytosol] + H [cytosol] | several | - | COBRAProtein278 | -
Kestose transport via PTS system | Kestose (2 fru, 1 glc inulin-type fructo-oligosaccharide) [unknownCompartment2] + Phosphoenolpyruvate [cytosol] → Kestose 6 phosphate [cytosol] + Pyruvate [cytosol] | several | 2.7.1.69 | (COBRAProtein14 and COBRAProtein15) or (COBRAProtein519 and COBRAProtein14 and COBRAProtein15) | -
beta-fructofuranosidase(Kestose) | H2O + Kestose 6 phosphate → D_Fructose + Sucrose 6 phosphate | cytosol | 3.2.1.26 | COBRAProtein347 | -
lactose sodium symporter | Lactose [unknownCompartment2] + Sodium [unknownCompartment2] → Lactose [cytosol] + Sodium [cytosol] | several | - | COBRAProtein245 | -
manganese transport in via proton symport | H [unknownCompartment2] + Mn2 [unknownCompartment2] → H [cytosol] + Mn2 [cytosol] | several | - | COBRAProtein635 | -
Manganese transport via ABC system | Mn2 [unknownCompartment2] + ATP [cytosol] + H2O [cytosol] → Mn2 [cytosol] + ADP [cytosol] + H [cytosol] + Phosphate [cytosol] | several | - | (COBRAProtein568 and COBRAProtein637 and COBRAProtein636 and COBRAProtein568) or (COBRAProtein623 and COBRAProtein621 and COBRAProtein622) | -
Molybdenum transport via ABC system | Molybdenum [unknownCompartment2] + ATP [cytosol] + H2O [cytosol] → Molybdenum [cytosol] + ADP [cytosol] + H [cytosol] + Phosphate [cytosol] | several | - | COBRAProtein638 and COBRAProtein623 and COBRAProtein621 and COBRAProtein622 | -
Sodium/proton antiporter | H [unknownCompartment2] + Sodium [cytosol] → H [cytosol] + Sodium [unknownCompartment2] | several | - | COBRAProtein639 | -
ammonia permease | H [unknownCompartment2] + Ammonium [unknownCompartment2] → H [cytosol] + Ammonium [cytosol] | several | - | COBRAProtein383 | -
Nitrate transporter | Nitrate [unknownCompartment2] → Nitrate [cytosol] | several | - | COBRAProtein223 | -
Nickel transport via ABC system | Nickel [unknownCompartment2] + ATP [cytosol] + H2O [cytosol] → Nickel [cytosol] + ADP [cytosol] + H [cytosol] + Phosphate [cytosol] | several | - | COBRAProtein640 and COBRAProtein623 and COBRAProtein621 and COBRAProtein622 | -
Stachyose transport | H [unknownCompartment2] + Stachyose [unknownCompartment2] → H [cytosol] + Stachyose [cytosol] | several | - | COBRAProtein245 | -
Na+/xyloside symporter related transporter | Sodium [unknownCompartment2] + xyloside [unknownCompartment2] → Sodium [cytosol] + xyloside [cytosol] | several | - | COBRAProtein245 | -
Zn cation transporter | Zinc [unknownCompartment2] → Zinc [cytosol] | several | - | COBRAProtein624 | -
xylose ABC transporter permease | ATP [cytosol] + H2O [cytosol] + D-Xylose [unknownCompartment2] → ADP [cytosol] + H [cytosol] + Phosphate [cytosol] + D-Xylose [cytosol] | several | - | COBRAProtein495 | -
L-arabinoase extracellular transport | Arabinose [unknownCompartment2] ⇌ L-Arabinose [cytosol] | several | - | - | -
N-acetylmuramate transport via PEP:Pyr PTS | N-Acetylmuramate [unknownCompartment2] + Phosphoenolpyruvate [cytosol] → N-Acetylmuramic acid 6-phosphate [cytosol] + Pyruvate [cytosol] | several | 2.7.1.69 | (COBRAProtein14 and COBRAProtein15) or (COBRAProtein14 and COBRAProtein15) | -
Starch transport via proton symport | H [unknownCompartment2] + Starch [unknownCompartment2] → H [cytosol] + strch [cytosol] | several | - | - | -
Raffinose transport in via symport | H [unknownCompartment2] + Raffinose [unknownCompartment2] → H [cytosol] + Raffinose [cytosol] | several | - | COBRAProtein245 | -
Mannotriose transport in via symport | H [unknownCompartment2] + Mannotriose (beta-1,4) [unknownCompartment2] → H [cytosol] + Mannotriose (beta-1,4) [cytosol] | several | - | COBRAProtein245 | -
D aspartate transport inout via proton symport | D-Aspartate [unknownCompartment2] + H [unknownCompartment2] ⇌ D-Aspartate [cytosol] + H [cytosol] | several | - | COBRAProtein69 | -
D-gluconate transport via proton symport | D-Galactonate [unknownCompartment2] + H [unknownCompartment2] ⇌ D-Galactonate [cytosol] + H [cytosol] | several | - | COBRAProtein255 | -
L-isoleucine transport via ABC system | ATP [cytosol] + H2O [cytosol] + L_Isoleucine [unknownCompartment2] → ADP [cytosol] + H [cytosol] + L_Isoleucine [cytosol] + Phosphate [cytosol] | several | - | COBRAProtein87 | -
L-leucine transport via ABC system | ATP [cytosol] + H2O [cytosol] + L_Leucine [unknownCompartment2] → ADP [cytosol] + H [cytosol] + L_Leucine [cytosol] + Phosphate [cytosol] | several | - | COBRAProtein87 | -
Na+/malate symporter | L_Malate [unknownCompartment2] + Sodium [unknownCompartment2] → L_Malate [cytosol] + Sodium [cytosol] | several | - | COBRAProtein649 | -
Acetoin ABC transporter | (R)-Acetoin [unknownCompartment2] + ATP [cytosol] + H2O [cytosol] → (R)-Acetoin [cytosol] + ADP [cytosol] + H [cytosol] + Phosphate [cytosol] | several | - | COBRAProtein651 | -
L-valine transport via ABC system | ATP [cytosol] + H2O [cytosol] + L_Valine [unknownCompartment2] → ADP [cytosol] + H [cytosol] + Phosphate [cytosol] + L_Valine [cytosol] | several | - | COBRAProtein265 and COBRAProtein87 | -
citrate transport in via proton symport | Citrate [unknownCompartment2] + H [unknownCompartment2] → Citrate [cytosol] + H [cytosol] | several | - | - | - Closed in the default model.
citrate transport out via proton antiport | Citrate [cytosol] + H [unknownCompartment2] → Citrate [unknownCompartment2] + H [cytosol] | several | - | - | - Closed in the default model.
Na+/Citrate symporter | Citrate [unknownCompartment2] + Sodium [unknownCompartment2] → Citrate [cytosol] + Sodium [cytosol] | several | - | COBRAProtein649 | -
L proline transport via ABC system | ATP [cytosol] + H2O [cytosol] + L_Proline [unknownCompartment2] → ADP [cytosol] + H [cytosol] + Phosphate [cytosol] + L_Proline [cytosol] | several | - | COBRAProtein274 and COBRAProtein275 | -
L proline transport out via proton antiport | H [unknownCompartment2] + L_Proline [cytosol] → H [cytosol] + L_Proline [unknownCompartment2] | several | - | - | -
Mg cation transporter | Magnesium [unknownCompartment2] → Magnesium [cytosol] | several | - | COBRAProtein624 or COBRAProtein625 | -
Magnesium transport | Magnesium [cytosol] ⇌ Magnesium [unknownCompartment2] | several | - | COBRAProtein625 | -